Pathway figure: Advances in the research of the mechanism of secondary resistance to imatinib in gastrointestinal stromal tumors
Paper: Advances in the research of the mechanism of secondary resistance to imatinib in gastrointestinal stromal tumors. Xiangchen Hu, et al. Front Oncol. 2022;12:933248. PMC9485670, F4

Caption: Model of oncogenic KIT signaling on intracellular compartments in GISTs. KIT is normally transported from the endoplasmic reticulum to the Golgi apparatus, followed by full glycosylation. After reacting with the Golgi apparatus, KIT can activate the PI3K/AKT/mTOR pathway, MEK-Erk pathway, and STAT5. M-COPA inhibits oncogenic signaling by blocking the transport of KIT from the endoplasmic reticulum to the Golgi because KIT activates downstream molecules only on the Golgi apparatus.
